DNA topoisomerase 1 (topA, b1274, UniProt P06612)

Organism: Escherichia coli K-12 MG1655
EC: 5.6.2.1
General function: DNA topological change
Specific function: Releases the supercoiling and torsional tension of DNA, which is introduced during the DNA replication and transcription, by transiently cleaving and rejoining one strand of the DNA duplex. Introduces a single-strand break via transesterification at a target site in duplex DNA. The scissile phosphodiester is attacked by the catalytic tyrosine of the enzyme, resulting in the formation of a DNA-(5'-phosphotyrosyl)-enzyme intermediate and the expulsion of a 3'-OH DNA strand. The free DNA strand then undergoes passage around the unbroken strand, thus removing DNA supercoils. Finally, in the religation step, the DNA 3'-OH attacks the covalent intermediate to expel the active-site tyrosine and restore the DNA phosphodiester backbone.

Gene Ontology:
Function: chromosome; DNA binding; DNA strand elongation; DNA topoisomerase activity; DNA topoisomerase type I activity; DNA topoisomerase type II (ATP-hydrolyzing) activity; DNA topological change; magnesium ion binding